Candidate Homo sapiens genes, from OCR of the figure and alias matching: NOTCH1, NOTCH3, JAG1, ADAM10, ADAM17
Candidate Mus musculus genes, from OCR of the figure and alias matching: Notch1, Notch3, Jag1, Adam10, Adam17, Ps

Caption: Schematic representation of the reciprocal auto-sustaining loop between Jagged1 ligand and Notch3 receptor in T-ALL. (A) The Jagged-1–triggered transactivation induces cleavage of Notch, by sequential activation of ADAM10/TACE and γ-secretase, to generate Notch-IC. In a T ALL cell context, a Notch3-IC–driven transcriptional complex activates the Jagged1 target gene, by constitutively binding the canonical RBP-Jκ binding site spanning between − 997 and − 991 bp in the Jagged1 promoter. (B) The constitutive expression of Notch3 intracellular domain in thymocytes and lymphoma cells from N3-ICtg mice determines a Notch3/Jagged1 cis-expression within the same cell and a constitutive raft-dependent Jagged1 processing, whose result is the empowering of Notch3 signaling. The Jagged1 intracellular domain is able to translocate into the nucleus where it is recruited specifically by the Notch3 transcriptional complex (Notch3-IC + MAML1 + RBP-Jκ), acting as a co-activator able to sustain the activation of specific target genes, such as pTα and Jagged1 itself (autocrine effect). On the other hand, the shedding of soluble extracellular domain of Jagged1 (sJag1-ECD) has a positive impact on triggering Notch signaling pathway in neighboring cells (paracrine effect).
Paper: Notch3/Jagged1 Circuitry Reinforces Notch Signaling and Sustains T-ALL. Maria Pelullo, et al. Neoplasia. 2014 Dec;16(12):1007-1017. PMC4309263, F6
Pathway figure: Schematic representation of the reciprocal auto-sustaining loop between Jagged1 ligand and Notch3 receptor in T-ALL
